Pathway figure: G protein-coupled receptors and obesity
Paper: G protein-coupled receptors and obesity. Alessandro Pocai. Front Endocrinol (Lausanne). 2023;14:1301017. PMC10757641, F1
Candidate Homo sapiens genes, from OCR of the figure and alias matching: MC4R, AGRP, GHSR, ARC, GLP1R, GCGR, POMC, GIPR, NTS, PYY, GIP

Caption: G-protein coupled receptors (GPCRs) and peptides discussed. The anorexigenic hormones (blue) are released from various organs mostly in the gastrointestinal system and pancreas and modulate GPCRs leading to food intake suppression, reduced gastric emptying and increased energy expenditure. Inset. GPCR signaling: Balanced agonists activate both the G protein- and β-arrestin-dependent signaling pathway while biased agonists selectively activate the GPCR-dependent signaling pathway affecting cellular response through second messenger activation or the β-arrestin-dependent signaling pathway. Glucagon-like peptide-1 (GLP-1), oxyntomodulin (OXM), gastric inhibitory polypeptide (GIP), peptide YY (PYY), cannabinoid receptor 1 (CB1R), Leap-2 (Liver-expressed antimicrobial peptide 2), melanocortin 4 receptor (MC4R), amylin receptor (AmR), 5-hydroxytryptamine receptor 2C (5-HT2CR). AgRP (Agouti-Related Protein), POMC (proopiomelanocortin); NTS, nucleus tractus solitarius; ARC, Arcuate nucleus; PVN, paraventricular nucleus.
